References for The Fusexin1 (Fsx1) Family (TC 1.N.9)
====================================================

Moi, D., S. Nishio, X. Li, C. Valansi, M. Langleib, N.G. Brukman, K. Flyak, C. Dessimoz, D. de Sanctis, K. Tunyasuvunakool, J. Jumper, M. GraƱa, H. Romero, P.S. Aguilar, L. Jovine, and B. Podbilewicz. (2022). Discovery of archaeal fusexins homologous to eukaryotic HAP2/GCS1 gamete fusion proteins. Nat Commun 13: 3880.